Text mining of the figure suggests these Homo sapiens genes: GSR, C5, C6, 100187907

Caption: Paraburkholderia sp. strain Msb3. (A) Metabolic reconstruction based on the genome sequence of strain Msb3. Depicted are processes discussed in the main text that are thought to be relevant in the occupation of plants as a specific niche. The cartoon representation includes core metabolisms that are insinuated through dashed boxes and circles. Dashed lines and arrows indicate connectivity of pathways or suggest transport of substances. Full arrows indicate translocation across membranes through transporters. Pathways, transporters, protein complexes and substances are labeled with abbreviations as follows: ACC, 1-aminocyclopropane-1-carboxylic acid; acdS, ACC-deaminase; α-KB, α-ketobutyrate; GS, glutamine synthetase; GOGAT, glutamine oxoglutarate aminotransferase; gltmn, glutamine; gltmt, glutamate; IAA, indole-3-acetic acid; ABC, ATP-binding cassette transporter; PPP, pentose phosphate pathway; G3P, glyceraldehyde 3-phosphate; F6P, fructose 6-phosphate; TCA, tricarboxylic acid cycle; TRAP, tripartite ATP-independent periplasmic transporters; LPS, lipopolysaccharide; T3SS, type III secretion system; T6SS, type VI secretion system; GSH, glutathione; -R, rest; GST, glutathione S-transferases; t1PKS, type I polyketide synthase; PK, polyketide; AAs, amino acids; NRPS, non-ribosomal peptide synthetase; NRP, non-ribosomal peptide; RND, resistance-nodulation-division family transporters; MFS, major facilitator superfamily; MDR, multi-drug resistance ABC transporter; DMT, drug/metabolite transporter superfamily. (B) Scanning electron micrograph of strain Msb3 in pure culture. (C) Growth curves of strain Msb3 at different temperatures in liquid TSB medium, growth rates decline with rising temperature and at 37°C growth is inhibited. OD600 per timepoint and temperature was measured with biological triplicates and every single measurement was performed in technical triplicates. Means of technical triplicates functioned as individual values, which were used to calculate averages and standard deviations (D) CLSM image overlay of a FISH experiment performed on a D. bulbifera leaf acumen, displaying a single secretory trichome on the surface of the acumen. Bacteria have been labeled with EUBmix-ATTO488 (green signal) and Burkholderia s.l. species with Burkho-Cy3 (yellow signal). Plant autofluorescence was visualized in magenta. Burkholderia s.l. species appear bright yellow in the overlay, whereas plant structures appear grayish magenta.
Paper: The Potato Yam Phyllosphere Ectosymbiont Paraburkholderia sp. Msb3 Is a Potent Growth Promotor in Tomato. Johannes B. Herpell, et al. Front Microbiol. 2020;11:581. PMC7186400, FIGURE 5
Pathway figure: Paraburkholderia sp
